Curated chemical-gene interactions, Comparative Toxicogenomics Database (part 53 of 72)
Organism: Homo sapiens

- [Air Pollutants results in increased abundance of the compound analog] which results in decreased expression of SLC25A23 mRNA (PMID 38156290)
- [Air Pollutants results in increased abundance of the compound] which results in decreased expression of SLC25A23 mRNA (PMID 38156290)
- [Air Pollutants results in increased abundance of the compound] which results in decreased expression of SLC25A24 mRNA (PMID 37586242)
- [Air Pollutants results in increased abundance of the compound] which results in increased expression of SLC25A29 mRNA (PMID 37586242)
- [Air Pollutants results in increased abundance of the compound] which results in decreased expression of SLC25A32 mRNA (PMID 37586242)
- [Air Pollutants results in increased abundance of the compound analog] which results in increased expression of SLC25A33 mRNA (PMID 38156290)
- [Air Pollutants results in increased abundance of the compound] which results in decreased expression of SLC25A33 mRNA (PMID 37586242)
- [Air Pollutants results in increased abundance of the compound] which results in increased expression of SLC25A33 mRNA (PMID 38156290)
- [Air Pollutants results in increased abundance of the compound] which results in decreased expression of SLC25A38 mRNA (PMID 37586242)
- [Air Pollutants results in increased abundance of the compound] which results in decreased expression of SLC25A40 mRNA (PMID 37586242)
- [Air Pollutants results in increased abundance of the compound] which results in decreased expression of SLC25A43 mRNA (PMID 37586242)
- [Air Pollutants results in increased abundance of the compound] which results in decreased expression of SLC25A46 mRNA (PMID 37586242)
- [Air Pollutants results in increased abundance of the compound] which affects the methylation of SLC25A48 gene (PMID 38723642)
- [Air Pollutants results in increased abundance of the compound] which results in decreased expression of SLC25A5 mRNA (PMID 37586242)
- [Air Pollutants results in increased abundance of the compound analog] which results in decreased expression of SLC25A51 mRNA (PMID 38156290)
- [Air Pollutants results in increased abundance of the compound] which results in increased expression of SLC26A1 mRNA (PMID 37586242)
- [Air Pollutants results in increased abundance of the compound] which results in increased expression of SLC26A11 mRNA (PMID 38156290)
- [Air Pollutants results in increased abundance of the compound analog] which results in decreased expression of SLC26A2 mRNA (PMID 38156290)
- [Air Pollutants results in increased abundance of the compound] which results in decreased expression of SLC26A2 mRNA (PMID 37586242, 38156290)
- [[Gasoline co-treated with 1-Butanol] results in increased abundance of [the compound co-treated with Polycyclic Aromatic Hydrocarbons]] which results in decreased expression of SLC26A6 mRNA (PMID 29432896)
- [[Gasoline co-treated with isobutyl alcohol] results in increased abundance of [the compound co-treated with Polycyclic Aromatic Hydrocarbons]] which results in decreased expression of SLC26A6 mRNA (PMID 29432896)
- [Gasoline results in increased abundance of [the compound co-treated with Polycyclic Aromatic Hydrocarbons]] which results in decreased expression of SLC26A6 mRNA (PMID 29432896)
- [Vehicle Emissions results in increased abundance of the compound] which results in decreased expression of SLC26A6 mRNA (PMID 36877189)
- [Air Pollutants results in increased abundance of the compound] which results in increased expression of SLC27A2 mRNA (PMID 38156290)
- [Air Pollutants results in increased abundance of the compound] which results in decreased expression of SLC27A4 mRNA (PMID 38156290)
- 2-methyl-2H-pyrazole-3-carboxylic acid (2-methyl-4-o-tolylazophenyl)amide inhibits the reaction [the compound results in decreased expression of SLC29A1 mRNA] (PMID 28655636)
- [Air Pollutants results in increased abundance of the compound analog] which results in decreased expression of SLC29A3 mRNA (PMID 38156290)
- [Air Pollutants results in increased abundance of the compound] which results in decreased expression of SLC29A3 mRNA (PMID 38156290)
- [Air Pollutants results in increased abundance of the compound] which results in decreased expression of SLC2A10 mRNA (PMID 37586242)
- [Air Pollutants results in increased abundance of the compound] which results in increased expression of SLC2A10 mRNA (PMID 38156290)
- [Air Pollutants results in increased abundance of the compound] which results in decreased expression of SLC2A12 mRNA (PMID 38156290)
- [Air Pollutants results in increased abundance of the compound analog] which results in decreased expression of SLC2A4 mRNA (PMID 38156290)
- [Air Pollutants results in increased abundance of the compound] which results in increased expression of SLC2A4RG mRNA (PMID 37586242)
- [Gasoline results in increased abundance of [the compound co-treated with Polycyclic Aromatic Hydrocarbons]] which results in decreased expression of SLC2A8 mRNA (PMID 29432896)
- [Air Pollutants results in increased abundance of the compound] which results in increased expression of SLC30A1 mRNA (PMID 38156290)
- [[Gasoline co-treated with 1-Butanol] results in increased abundance of [the compound co-treated with Polycyclic Aromatic Hydrocarbons]] which results in increased expression of SLC30A1 mRNA (PMID 29432896)
- [Air Pollutants results in increased abundance of the compound analog] which results in increased expression of SLC30A2 mRNA (PMID 38156290)
- [Air Pollutants results in increased abundance of the compound] which results in increased expression of SLC30A2 mRNA (PMID 38156290)
- [Air Pollutants results in increased abundance of the compound] which results in increased expression of SLC30A3 mRNA (PMID 38156290)
- [Vehicle Emissions results in increased abundance of the compound] which results in increased expression of SLC30A6 mRNA (PMID 36877189)
- [Air Pollutants results in increased abundance of the compound] which results in decreased expression of SLC30A9 mRNA (PMID 37586242)
- [Air Pollutants results in increased abundance of the compound] which results in increased expression of SLC31A1 mRNA (PMID 38156290)
- [Air Pollutants results in increased abundance of the compound] which results in decreased expression of SLC31A2 mRNA (PMID 37586242)
- [Air Pollutants results in increased abundance of the compound] which results in increased expression of SLC33A1 mRNA (PMID 38156290)
- [Air Pollutants results in increased abundance of the compound analog] which results in decreased expression of SLC33A2 mRNA (PMID 38156290)
- [Air Pollutants results in increased abundance of the compound] which results in decreased expression of SLC33A2 mRNA (PMID 38156290)
- [[Gasoline co-treated with isobutyl alcohol] results in increased abundance of [the compound co-treated with Polycyclic Aromatic Hydrocarbons]] which results in decreased expression of SLC33A2 mRNA (PMID 29432896)
- [Air Pollutants results in increased abundance of the compound] which results in increased expression of SLC34A2 mRNA (PMID 37586242)
- [Vehicle Emissions results in increased abundance of the compound] which results in increased expression of SLC34A2 mRNA (PMID 36877189)
- 2-methyl-2H-pyrazole-3-carboxylic acid (2-methyl-4-o-tolylazophenyl)amide inhibits the reaction [the compound results in increased expression of SLC35A1 mRNA] (PMID 28655636)
- [Air Pollutants results in increased abundance of the compound] which results in decreased expression of SLC35A1 mRNA (PMID 37586242)
- [[Gasoline co-treated with 1-Butanol] results in increased abundance of [the compound co-treated with Polycyclic Aromatic Hydrocarbons]] which results in decreased expression of SLC35A1 mRNA (PMID 29432896)
- [[Gasoline co-treated with Ethanol] results in increased abundance of [the compound co-treated with Polycyclic Aromatic Hydrocarbons]] which results in decreased expression of SLC35A1 mRNA (PMID 29432896)
- [Air Pollutants results in increased abundance of the compound] which results in decreased expression of SLC35A3 mRNA (PMID 37586242)
- [Vehicle Emissions results in increased abundance of the compound] which results in increased expression of SLC35A3 mRNA (PMID 36877189)
- [Air Pollutants results in increased abundance of the compound] which results in decreased expression of SLC35A5 mRNA (PMID 37586242)
- [Air Pollutants results in increased abundance of the compound] which results in increased expression of SLC35B1 mRNA (PMID 38156290)
- [Air Pollutants results in increased abundance of the compound] which results in decreased expression of SLC35B3 mRNA (PMID 37586242)
- [Air Pollutants results in increased abundance of the compound] which results in decreased expression of SLC35B4 mRNA (PMID 37586242)
- [Air Pollutants results in increased abundance of the compound] which results in decreased expression of SLC35D1 mRNA (PMID 37586242)
- [Air Pollutants results in increased abundance of the compound] which results in increased expression of SLC35D4 mRNA (PMID 37586242, 38156290)
- [Air Pollutants results in increased abundance of the compound] which results in increased expression of SLC35E2A mRNA (PMID 37586242)
- [Air Pollutants results in increased abundance of the compound] which results in decreased expression of SLC35E3 mRNA (PMID 37586242)
- [Air Pollutants results in increased abundance of the compound analog] which results in increased expression of SLC35G2 mRNA (PMID 38156290)
- [Air Pollutants results in increased abundance of the compound] which results in decreased expression of SLC35G2 mRNA (PMID 37586242)
- [Air Pollutants results in increased abundance of the compound] which results in increased expression of SLC35G2 mRNA (PMID 38156290)
- [Air Pollutants results in increased abundance of the compound analog] which results in increased expression of SLC37A2 mRNA (PMID 38156290)
- [Air Pollutants results in increased abundance of the compound] which results in increased expression of SLC37A2 mRNA (PMID 38156290)
- [Air Pollutants results in increased abundance of the compound] which results in decreased expression of SLC37A3 mRNA (PMID 37586242)
- [Air Pollutants results in increased abundance of the compound] which results in decreased expression of SLC37A4 mRNA (PMID 38156290)
- [Air Pollutants results in increased abundance of the compound] which results in increased expression of SLC38A10 mRNA (PMID 37586242)
- [Vehicle Emissions results in increased abundance of the compound] which results in decreased expression of SLC38A12 mRNA (PMID 36877189)
- [Air Pollutants results in increased abundance of the compound] which results in decreased expression of SLC38A2 mRNA (PMID 37586242)
- [Air Pollutants results in increased abundance of the compound] which results in decreased expression of SLC38A4 mRNA (PMID 38156290)
- [Air Pollutants results in increased abundance of the compound] which results in decreased expression of SLC38A6 mRNA (PMID 37586242)
- [Air Pollutants results in increased abundance of the compound] which results in decreased expression of SLC38A9 mRNA (PMID 37586242)
- [Air Pollutants results in increased abundance of the compound analog] which results in decreased expression of SLC39A10 mRNA (PMID 38156290)
- [Air Pollutants results in increased abundance of the compound] which results in decreased expression of SLC39A10 mRNA (PMID 37586242, 38156290)
- [Vehicle Emissions results in increased abundance of the compound] which results in increased expression of SLC39A14 mRNA (PMID 36877189)
- [Air Pollutants results in increased abundance of the compound] which results in increased expression of SLC39A4 mRNA (PMID 37586242)
- [Air Pollutants results in increased abundance of the compound] which results in decreased expression of SLC39A6 mRNA (PMID 37586242)
- 2-methyl-2H-pyrazole-3-carboxylic acid (2-methyl-4-o-tolylazophenyl)amide inhibits the reaction [the compound results in decreased expression of SLC39A9 mRNA] (PMID 28655636)
- [Vehicle Emissions results in increased abundance of the compound] which results in increased expression of SLC39A9 mRNA (PMID 36877189)
- [Air Pollutants results in increased abundance of the compound] which results in increased expression of SLC3A2 mRNA (PMID 38156290)
- [[Gasoline co-treated with 1-Butanol] results in increased abundance of [the compound co-treated with Polycyclic Aromatic Hydrocarbons]] which results in increased expression of SLC3A2 mRNA (PMID 29432896)
- [[Gasoline co-treated with Ethanol] results in increased abundance of [the compound co-treated with Polycyclic Aromatic Hydrocarbons]] which results in increased expression of SLC3A2 mRNA (PMID 29432896)
- [Gasoline results in increased abundance of [the compound co-treated with Polycyclic Aromatic Hydrocarbons]] which results in increased expression of SLC3A2 mRNA (PMID 29432896)
- [Air Pollutants results in increased abundance of the compound] which results in decreased expression of SLC40A1 mRNA (PMID 37586242)
- [Air Pollutants results in increased abundance of the compound] which results in increased expression of SLC43A1 mRNA (PMID 38156290)
- [[Gasoline co-treated with isobutyl alcohol] results in increased abundance of [the compound co-treated with Polycyclic Aromatic Hydrocarbons]] which results in decreased expression of SLC43A3 mRNA (PMID 29432896)
- [Vehicle Emissions results in increased abundance of the compound] which results in decreased expression of SLC43A3 mRNA (PMID 36877189)
- [Air Pollutants results in increased abundance of the compound] which results in decreased expression of SLC44A1 mRNA (PMID 38156290)
- [[Gasoline co-treated with 1-Butanol] results in increased abundance of [the compound co-treated with Polycyclic Aromatic Hydrocarbons]] which results in decreased expression of SLC44A1 mRNA (PMID 29432896)
- [[Gasoline co-treated with Ethanol] results in increased abundance of [the compound co-treated with Polycyclic Aromatic Hydrocarbons]] which results in decreased expression of SLC44A1 mRNA (PMID 29432896)
- [[Gasoline co-treated with isobutyl alcohol] results in increased abundance of [the compound co-treated with Polycyclic Aromatic Hydrocarbons]] which results in decreased expression of SLC44A1 mRNA (PMID 29432896)
- [Air Pollutants results in increased abundance of the compound analog] which results in decreased expression of SLC44A3 mRNA (PMID 38156290)
- [Air Pollutants results in increased abundance of the compound] which results in decreased expression of SLC44A3 mRNA (PMID 38156290)
- [Air Pollutants results in increased abundance of the compound] which results in increased expression of SLC44A4 mRNA (PMID 37586242)
- [[Gasoline co-treated with 1-Butanol] results in increased abundance of [the compound co-treated with Polycyclic Aromatic Hydrocarbons]] which results in decreased expression of SLC44A4 mRNA (PMID 29432896)
- [Air Pollutants results in increased abundance of the compound analog] which results in decreased expression of SLC45A1 mRNA (PMID 38156290)
- [Air Pollutants results in increased abundance of the compound analog] which results in increased expression of SLC45A4 mRNA (PMID 38156290)
- [Air Pollutants results in increased abundance of the compound] which results in increased expression of SLC45A4 mRNA (PMID 38156290)
- [Vehicle Emissions results in increased abundance of the compound] which results in increased expression of SLC45A4 mRNA (PMID 38156290)
- [Air Pollutants results in increased abundance of the compound] which results in decreased expression of SLC47A2 mRNA (PMID 38156290)
- [Air Pollutants results in increased abundance of the compound] which results in increased expression of SLC49A3 mRNA (PMID 37586242)
- [Air Pollutants results in increased abundance of the compound] which results in decreased expression of SLC4A1AP mRNA (PMID 37586242)
- [Air Pollutants results in increased abundance of the compound] which results in decreased expression of SLC4A2 mRNA (PMID 38156290)
- [Air Pollutants results in increased abundance of the compound analog] which results in decreased expression of SLC4A3 mRNA (PMID 38156290)
- [[Gasoline co-treated with 1-Butanol] results in increased abundance of [the compound co-treated with Polycyclic Aromatic Hydrocarbons]] which results in decreased expression of SLC4A5 mRNA (PMID 29432896)
- [Gasoline results in increased abundance of [the compound co-treated with Polycyclic Aromatic Hydrocarbons]] which results in decreased expression of SLC4A5 mRNA (PMID 29432896)
- [Vehicle Emissions results in increased abundance of the compound] which results in increased expression of SLC4A7 mRNA (PMID 36877189)
- 2-methyl-2H-pyrazole-3-carboxylic acid (2-methyl-4-o-tolylazophenyl)amide inhibits the reaction [the compound results in increased expression of SLC50A1 mRNA] (PMID 28655636)
- [Vehicle Emissions results in increased abundance of the compound] which results in increased expression of SLC52A2 mRNA (PMID 36877189)
- [Air Pollutants results in increased abundance of the compound] which results in decreased expression of SLC61A1 mRNA (PMID 37586242)
- [Air Pollutants results in increased abundance of the compound] which results in increased expression of SLC66A1 mRNA (PMID 38156290)
- [Vehicle Emissions results in increased abundance of the compound] which results in decreased expression of SLC67A1 mRNA (PMID 36877189)
- [Air Pollutants results in increased abundance of the compound] which results in increased expression of SLC6A14 mRNA (PMID 37586242)
- [[Vehicle Emissions results in increased abundance of the compound] which co-treated with Allergens] results in increased expression of SLC6A14 mRNA (PMID 38851342)
- [Air Pollutants results in increased abundance of the compound analog] which results in increased expression of SLC6A15 mRNA (PMID 38156290)
- [Air Pollutants results in increased abundance of the compound] which affects the methylation of SLC6A3 gene (PMID 35835166)
- [Air Pollutants results in increased abundance of the compound] which results in increased expression of SLC6A6 mRNA (PMID 38156290)
- [Air Pollutants results in increased abundance of the compound analog] which results in decreased expression of SLC6A8 mRNA (PMID 38156290)
- [Air Pollutants results in increased abundance of the compound] which results in increased expression of SLC6A8 mRNA (PMID 38200189)
- [Air Pollutants results in increased abundance of the compound analog] which results in increased expression of SLC6A9 mRNA (PMID 38156290)
- [Air Pollutants results in increased abundance of the compound] which results in increased expression of SLC6A9 mRNA (PMID 37586242, 38156290)
- [[Gasoline co-treated with 1-Butanol] results in increased abundance of [the compound co-treated with Polycyclic Aromatic Hydrocarbons]] which results in increased expression of SLC6A9 mRNA (PMID 29432896)
- [[Gasoline co-treated with Ethanol] results in increased abundance of [the compound co-treated with Polycyclic Aromatic Hydrocarbons]] which results in increased expression of SLC6A9 mRNA (PMID 29432896)
- [Gasoline results in increased abundance of [the compound co-treated with Polycyclic Aromatic Hydrocarbons]] which results in increased expression of SLC6A9 mRNA (PMID 29432896)
- [Air Pollutants results in increased abundance of the compound] which results in decreased expression of SLC71A1 mRNA (PMID 37586242)
- [[Gasoline co-treated with 1-Butanol] results in increased abundance of [the compound co-treated with Polycyclic Aromatic Hydrocarbons]] which results in decreased expression of SLC71A3P mRNA (PMID 29432896)
- [Air Pollutants results in increased abundance of the compound] which results in decreased expression of SLC75A1 mRNA (PMID 38156290)
- [Vehicle Emissions results in increased abundance of the compound] which results in increased expression of SLC75A1 mRNA (PMID 36877189)
- [Air Pollutants results in increased abundance of the compound analog] which results in increased expression of SLC7A1 mRNA (PMID 38156290)
- [Air Pollutants results in increased abundance of the compound] which results in increased expression of SLC7A1 mRNA (PMID 38156290)
- [Gasoline results in increased abundance of [the compound co-treated with Polycyclic Aromatic Hydrocarbons]] which results in increased expression of SLC7A1 mRNA (PMID 29432896)
- 4-phenylbutyric acid inhibits the reaction [the compound results in decreased expression of SLC7A11 protein] (PMID 36700298)
- [Air Pollutants results in increased abundance of the compound analog] which results in increased expression of SLC7A11 mRNA (PMID 38156290)
- [Air Pollutants results in increased abundance of the compound] which results in decreased expression of SLC7A11 protein (PMID 35608139)
- [Air Pollutants results in increased abundance of the compound] which results in increased expression of SLC7A11 mRNA (PMID 30278417, 38156290)
- Chloroquine inhibits the reaction [the compound results in decreased expression of SLC7A11 protein] (PMID 36700298)
- [Vehicle Emissions results in increased abundance of the compound] which results in decreased expression of SLC7A2 mRNA (PMID 36877189)
- [Air Pollutants results in increased abundance of the compound] which results in decreased expression of SLC7A4 mRNA (PMID 38156290)
- [Air Pollutants results in increased abundance of the compound analog] which results in increased expression of SLC7A5 mRNA (PMID 38156290)
- [[Gasoline co-treated with 1-Butanol] results in increased abundance of [the compound co-treated with Polycyclic Aromatic Hydrocarbons]] which results in increased expression of SLC7A5 mRNA (PMID 29432896)
- [[Gasoline co-treated with Ethanol] results in increased abundance of [the compound co-treated with Polycyclic Aromatic Hydrocarbons]] which results in increased expression of SLC7A5 mRNA (PMID 29432896)
- [Gasoline results in increased abundance of [the compound co-treated with Polycyclic Aromatic Hydrocarbons]] which results in increased expression of SLC7A5 mRNA (PMID 29432896)
- [Air Pollutants results in increased abundance of the compound] which results in decreased expression of SLC7A7 mRNA (PMID 37586242, 38156290)
- [Air Pollutants results in increased abundance of the compound] which results in increased expression of SLC8B1 mRNA (PMID 37586242)
- [Air Pollutants results in increased abundance of the compound] which results in increased expression of SLC9A1 mRNA (PMID 38156290)
- [Air Pollutants results in increased abundance of the compound] which results in increased expression of SLC9A3 mRNA (PMID 37586242)
- [Air Pollutants results in increased abundance of the compound] which results in increased expression of SLC9A3R2 mRNA (PMID 37586242)
- [Air Pollutants results in increased abundance of the compound] which results in decreased expression of SLC9A6 mRNA (PMID 37586242)
- [Vehicle Emissions results in increased abundance of the compound] which results in increased expression of SLC9A6 mRNA (PMID 36877189)
- [Vehicle Emissions results in increased abundance of the compound] which results in decreased expression of SLC9B2 mRNA (PMID 36877189)
- SLCO1B1 gene SNP affects the susceptibility to [Air Pollutants results in increased abundance of the compound] (PMID 29681089)
- SLCO1B3 gene SNP affects the susceptibility to [Air Pollutants results in increased abundance of the compound] (PMID 29681089)
- 2-methyl-2H-pyrazole-3-carboxylic acid (2-methyl-4-o-tolylazophenyl)amide inhibits the reaction [the compound results in decreased expression of SLCO3A1 mRNA] (PMID 28655636)
- [Air Pollutants results in increased abundance of the compound] which results in increased expression of SLCO4A1 mRNA (PMID 38156290)
- [[Gasoline co-treated with Ethanol] results in increased abundance of [the compound co-treated with Polycyclic Aromatic Hydrocarbons]] which results in decreased expression of SLF2 mRNA (PMID 29432896)
- [[Gasoline co-treated with isobutyl alcohol] results in increased abundance of [the compound co-treated with Polycyclic Aromatic Hydrocarbons]] which results in decreased expression of SLF2 mRNA (PMID 29432896)
- [Air Pollutants results in increased abundance of the compound] which results in decreased expression of SLFN12 mRNA (PMID 37586242, 38156290)
- [Air Pollutants results in increased abundance of the compound analog] which results in increased expression of SLFN5 mRNA (PMID 38156290)
- [Air Pollutants results in increased abundance of the compound] which results in increased expression of SLFN5 mRNA (PMID 38156290)
- 2-methyl-2H-pyrazole-3-carboxylic acid (2-methyl-4-o-tolylazophenyl)amide inhibits the reaction [the compound results in increased expression of SLIRP mRNA] (PMID 28655636)
- [Air Pollutants results in increased abundance of the compound] which results in decreased expression of SLIT2 mRNA (PMID 37586242)
- [Air Pollutants results in increased abundance of the compound] which results in decreased expression of SLITRK5 mRNA (PMID 38156290, 38200189)
- [Air Pollutants results in increased abundance of the compound] which results in decreased expression of SLITRK6 mRNA (PMID 38156290)
- [Air Pollutants results in increased abundance of the compound] which results in decreased expression of SLK mRNA (PMID 37586242)
- [Vehicle Emissions results in increased abundance of the compound] which affects the expression of SLMAP mRNA (PMID 36877189)
- [Air Pollutants results in increased abundance of the compound analog] which results in decreased expression of SLPI mRNA (PMID 38156290)
- [Air Pollutants results in increased abundance of the compound] which results in decreased expression of SLPI mRNA (PMID 38156290)
- [Air Pollutants results in increased abundance of the compound] which results in decreased expression of SLTM mRNA (PMID 37586242)
- [Air Pollutants results in increased abundance of the compound] which results in decreased expression of SLU7 mRNA (PMID 37586242)
- [Air Pollutants results in increased abundance of the compound] which results in increased expression of SLURP1 mRNA (PMID 37586242)
- [Air Pollutants results in increased abundance of the compound] which results in decreased expression of SMAD1 mRNA (PMID 37586242)
- [Air Pollutants results in increased abundance of the compound] which results in decreased expression of SMAD3 mRNA (PMID 38156290)
- [[Gasoline co-treated with 1-Butanol] results in increased abundance of [the compound co-treated with Polycyclic Aromatic Hydrocarbons]] which results in increased expression of SMAD3 mRNA (PMID 29432896)
- [Air Pollutants results in increased abundance of the compound] which results in decreased expression of SMAD5 mRNA (PMID 37586242)
- [Air Pollutants results in increased abundance of the compound] which results in decreased expression of SMAD6 mRNA (PMID 38156290)
- [Air Pollutants results in increased abundance of the compound analog] which results in increased expression of SMAD7 mRNA (PMID 38156290)
- [Air Pollutants results in increased abundance of the compound] which results in decreased expression of SMAD7 mRNA (PMID 37586242)
- [Air Pollutants results in increased abundance of the compound] which results in increased expression of SMAD7 mRNA (PMID 38156290)
- [Vehicle Emissions results in increased abundance of the compound] which results in increased expression of SMAD7 mRNA (PMID 38156290)
- [Air Pollutants results in increased abundance of the compound] which results in decreased expression of SMAGP mRNA (PMID 37586242)
- [Air Pollutants results in increased abundance of the compound] which results in increased expression of SMAGP mRNA (PMID 38156290)
- [Air Pollutants results in increased abundance of the compound] which results in decreased expression of SMAP1 mRNA (PMID 37586242)
- 2-methyl-2H-pyrazole-3-carboxylic acid (2-methyl-4-o-tolylazophenyl)amide inhibits the reaction [the compound results in increased expression of SMAP2 mRNA] (PMID 28655636)
- [Air Pollutants results in increased abundance of the compound] which results in decreased expression of SMARCA1 mRNA (PMID 37586242)
- [Vehicle Emissions results in increased abundance of the compound] which results in increased expression of SMARCA4 mRNA (PMID 36877189)
- [[Gasoline co-treated with 1-Butanol] results in increased abundance of [the compound co-treated with Polycyclic Aromatic Hydrocarbons]] which results in increased expression of SMARCB1 mRNA (PMID 29432896)
- [Air Pollutants results in increased abundance of the compound] which results in decreased expression of SMARCD3 mRNA (PMID 38156290)
- [Air Pollutants results in increased abundance of the compound] which results in decreased expression of SMC2 mRNA (PMID 37586242)
- [Air Pollutants results in increased abundance of the compound] which results in decreased expression of SMC4 mRNA (PMID 37586242)
- [Air Pollutants results in increased abundance of the compound] which results in decreased expression of SMCO4 mRNA (PMID 37586242)
- [Air Pollutants results in increased abundance of the compound analog] which results in decreased expression of SMCR5 mRNA (PMID 38156290)
- [Air Pollutants results in increased abundance of the compound] which results in increased expression of SMCR5 mRNA (PMID 37586242)
- [Air Pollutants results in increased abundance of the compound] which results in decreased methylation of SMG6 gene (PMID 28843141)
- [Vehicle Emissions results in increased abundance of the compound] which results in decreased expression of SMG7 mRNA (PMID 36877189)
- 2-methyl-2H-pyrazole-3-carboxylic acid (2-methyl-4-o-tolylazophenyl)amide inhibits the reaction [the compound results in decreased expression of SMIM1 mRNA] (PMID 28655636)
- [Air Pollutants results in increased abundance of the compound] which results in increased expression of SMIM1 mRNA (PMID 38200189)
- [Air Pollutants results in increased abundance of the compound] which results in increased expression of SMIM12 mRNA (PMID 34015297)

Compound: Particulate Matter (MeSH D052638)
